Organisms with evidence: Chlamydomonas reinhardtii
Source: PlantCyc 17.0

Reaction steps:
1. nitrate [out] => nitrate [in]
   enzyme: nitrate/nitrite transport system III [Chlamydomonas reinhardtii], encoded by NAR5 (CHLREDRAFT_130019); located in plasma membrane (sensu Viridiplantae); evidence: PMID 11912227, 17932292, 11289304. Note: high affinity nitrite transporter and low affinity nitrate transporter (system III), also called NRT2.3;transport nitrite from extracellular space to the cytosol MapMan: 34.4 transport.nitrate
2. H+ + nitrate + NADH => nitrite + H2O + NAD+ (EC 1.7.1.1)
   enzyme: nitrate reductase [Arabidopsis thaliana], encoded by AT1G77760, AT1G37130; evidence: PMID 3393528. Note: This ARA assimilatory nitrate reductase (NADH) belongs to the sulfite oxidase family, which includes both sulfite-oxidizing enzymes (such as sulfite:cytochrome c oxidoreductase) and plant assimilatory nitrate reductases. Like many other plant nitrate reductases (NRs), the Arabidopsis NR protein has three functional domains: a MoCo cofactor binding domain, a heme binding domain which is similar to the one contained in cytochrome b5 super family, and a FAD binding domain.
3. nitrite [out] => nitrite [in]
   enzyme: nitrite transporter (chloroplast) [Chlamydomonas reinhardtii], encoded by NAR1.5 (CHLREDRAFT_137328); located in chloroplast membrane; evidence: PMID 17578869, 17932292, 18310352, 11912227. Note: Belonging to the NAR1 family, has a predicted chloroplast transit peptideputative nitrite transporter, possibly chloroplastic MapMan: 34.4 transport.nitrate
   enzyme: Nitrite transporter [Chlamydomonas reinhardtii], encoded by NAR1.1 (CHLREDRAFT_192094); located in chloroplast membrane; evidence: PMID 17578869, 11912227, 17932292, 18310352. Note: Plastidic nitrite transporter: transport from cytosol to chloroplast, high affinity nitrite transporter. Localization: chloroplast membrane (experimental); Expression pattern: nitrate induced, ammonium repressed [PMID 10948261, 11912227] MapMan: 34.4 transport.nitrate ProMEX peptides
   enzyme: nitrite transporter [Chlamydomonas reinhardtii], encoded by NAR1.2 (Cre06.g309000); located in chloroplast membrane; evidence: PMID 17578869, 11912227, 17932292, 11089912, 18310352, 16905358, 15235119, 17291820. Note: Putative plastidial membrane transporter. Nitrite transporter-homologue, possibly chloroplastic, significant similarities with two anion transporters, the chloroplastic nitrite transporter NAR1 and formate transporters in bacteria. LCIA Induced by CO2-limiting stress but not regulated by nitrogen species through CCM1 [PMID 15235119] MapMan: 34.4 transport.nitrate
   follows step 4
4. nitrite [out] => nitrite [in]
   enzyme: nitrate/nitrate transport system III [Chlamydomonas reinhardtii], encoded by NAR5 (CHLREDRAFT_130019); located in plasma membrane (sensu Viridiplantae); evidence: PMID 11912227, 17932292, 11289304. Note: high affinity nitrite transporter and low affinity nitrate transporter (system III), also called NRT2.3;transport nitrite from extracellular space to the cytosol MapMan: 34.4 transport.nitrate
   enzyme: nitrite transporter [Chlamydomonas reinhardtii], encoded by NAR1.4 (Cre07.g335600); located in plasma membrane (sensu Viridiplantae); evidence: PMID 17578869, 11912227, 17932292, 18310352, 16905358. Note: putative plastidial membrane transporter belonging to the NAR1 family of putative transportersFormate nitrite transporter [NCBI Accession number AY612640] MapMan: 34.4 transport.nitrate
   enzyme: nitrite transporter [Chlamydomonas reinhardtii], encoded by NAR1.3 (CHLREDRAFT_194337); located in plasma membrane (sensu Viridiplantae); evidence: PMID 17578869, 11912227, 17932292, 18310352, 16905358. Note: Putative plastial membrane transporter. Formate nitrite transporter, NCBI Accession number AY612643part of the NAR1 gene family MapMan: 34.4 transport.nitrate ProMEX peptides
   follows step 2
5. nitrite + a reduced ferredoxin [iron-sulfur] cluster => ammonia + H2O + an oxidized ferredoxin [iron-sulfur] cluster (EC 1.7.7)
   no enzyme is linked to this step in the database
   follows step 2, 3
6. L-glutamine + 2-oxoglutarate + NADH + H+ => 2 L-glutamate + NAD+ (EC 1.4.1.14)
   enzyme: glutamate synthase (NADH-dependent) [Lupinus angustifolius], gene not recorded; inhibited by L-aspartate (competitive), oxaloacetate (competitive), NAD+ (competitive), L-glutamate (competitive), L-asparagine (competitive); evidence: PMID 21790, 12231780, 15501908, 8453303. Note: There are two isoforms of glutamate synthase in plants, the ferredoxin- and NADH-dependent glutamate synthases. The two isoforms are distributed in different tissues and at different developmental stages[PMID 12231780, 15501908]. The NADH-dependent isoform was characterized from lupin root nodules. Studies of the homologous enzyme in alfalfa indicate that the NADH-dependent isoform plays a central role in the assimilation of symbiotically fixed nitrogen into amino acids in root nodules.
   follows step 7
7. ammonium + L-glutamate + ATP => H+ + L-glutamine + ADP + phosphate (EC 6.3.1.2)
   enzyme: glutamine synthetase [Arabidopsis thaliana], encoded by AT1G66200, AT5G37600, AT3G17820, AT5G16570; located in cytosol; evidence: PMID 14757761. Note: Plants have two types of glutamine synthetase isoenzymes: one located in the cytosol (GS1) and the other in the chloroplast (GS2). The Arabidopsis GS1 is encoded by a small subfamily of five genes, whereas GS2 is encoded by a single gene. GS1 is the major form of glutamine synthetase detected in the root. In leaves, both GS1 and GS2 are abundant. Four genes encoding the cytosolic glutamine synthetase, GLN1;1, GLN1;2, GLN1;3 and GLN1;4 are expressed in the root but in different cell types. GLN1;1 and GLN1;4 have high substrate affinities. GLN1;2 and GLN1;3 have low substrate affinities. GLN1;1 is up-regulated under nitrogen limitation and down-regulated by ammonium excess. GLN1;4 is also up-regulated under nitrogen starvation but in less abundance than GLN1;1. On the other hand, GLN1;2 is up-regulated by ammonium. GLN1;3 is inhibited by a high concentration of glutamate.
   enzyme: glutamine synthetase [Arabidopsis thaliana], encoded by AT5G35630; evidence: PMID 15273293. Note: The enzyme is dual targeted to mitochondria and chloroplasts. Glutamine synthase (GS) activity was detected in highly purified Arabidopsis leaf mitochondria and in purified chloroplasts. The GS activity in light-adapted leaf mitochondrial was 4-fold higher than the leaf GS activity and the mitochondrial GS activity was dark-stable. Furthermore, both mitochondrial and chloroplastic GS activities were shown induced in response to CO2 limitation, a photorespiratory stress. In contrast, GS activity was absent in root mitochondria. All these support a role of the mitochondrial GS in photorespiratory ammonia re-fixation.
   enzyme: cytosolic glutamine synthetase [Solanum lycopersicum], gene not recorded. Note: A novel cytosolic glutamine synthetase was found to be induced in mesophyll tissues of PSt infested or phosphinothricin treated tomato leaves. The possible role for glutamine synthetase in nitrogen mobilization during infection was explored in this study.
   follows step 8
8. 2-oxoglutarate + L-glutamine + 2 reduced ferredoxin [iron-sulfur] cluster + 2 H+ => 2 L-glutamate + 2 oxidized ferredoxin [iron-sulfur] cluster (EC 1.4.7.1)
   enzyme: glutamate synthase [Vitis vinifera], gene not recorded (protein glutamate synthase (ferredoxin-dependent)). Note: There are two isoforms of glutamate synthase in plants, a ferredoxin-dependent form and an NADH-dependent form. The two isoforms are distributed in different tissues and at different developmental stages [PMID 12231780, 15501908]. The ferredoxin-dependent isoform is the major enzymic form in green leaves. It is essential for the re-assimilation of ammonium released from photorespiration and from primary ammonium assimilation. Most reported plant ferredoxin-dependent isoforms are monomeric.
   enzyme: glutamate synthase (ferredoxin-dependent) [Arabidopsis thaliana], encoded by AT5G04140; evidence: PMID 9596633. Note: There are two genes in Arabidopsis encoding ferredoxin-dependent glutamate synthase. GLU1 is primarily expressed in the leaves and its expression is induced by light and sucrose, whereas GLU2 is preferentially expressed in roots. Both GLU1 and GLU2 have a chloroplast targetting signal. GLU1 plays a major role in assimilating the large amount of ammonia released from photorespiration and is also involved in primary nitrogen assimilation in leaves. GLU2 may be involved in primary nitrogen assimilation in roots. The GLU1 mutant which has drastically reduced leaf Fd-GOGAT activities is not viable under photorespiration conditions. The GLU1 mutant does not respond to exogenously supplied inorganic nitrogen under normal conditions.
9. ammonia + ammonia => ammonia + ammonia (transport across a membrane, sides not stored in this copy)
   no enzyme is linked to this step in the database
   follows step 10
10. ammonia + ammonia => ammonia + ammonia (transport across a membrane, sides not stored in this copy)
   no enzyme is linked to this step in the database

Genes (14): NAR5, AT1G77760, AT1G37130, NAR1.5, NAR1.1, NAR1.2, NAR1.4, NAR1.3, AT1G66200, AT5G37600, AT5G35630, AT3G17820, AT5G16570, AT5G04140

This is the pathway Inorganic Nitrogen Assimilation

Identifier: PWY4LZ-283
Pathway class: Nitrogen Compound Metabolism
References: PMID 17578869, 19409111

Summary:
Inorganic nitrogen is an essential nutrient for photosynthetic organisms [PMID 17578869]. Chlamydomonas efficiently uses the inorganic nitrogen forms ammonium|, nitrate, and nitrite for growth. Ammonium is preferred versus the oxidized compounds, since its assimilation has less energetic cost and also because many genes involved in nitrate/nitrate assimilation are repressed in the presence of ammonium [PMID 6810063]. The pathway consistes of two transport and two reduction steps. First, nitrate enters the cell via specific transport systems. Next, nitrate is reduced to nitrate in the cytosol by nitrate reductase. Nitrite is then transorted to the chloroplast by specific transporters, where nitrite reductase catalysis its reduction to ammonium. Finally, ammonium is incorporated into L-glutamate by the GS/GOGAT cycle. Nitrite and ammonium utilization differ from nitrate assimilation in that nitrate reductase or nitrite reductase are not required. On the other hand, nitrite and ammonium must cross two membranes to reach the chloroplast, the main site of ammonium incorporation. Chlamydomonas does not accumulate nitrate, nitrite or ammonium within cellular compartments.
